A compound

[Reactions]
* this compound + [Reduced NADPH---hemoprotein reductase] + Oxygen <=> Ecgonone + [Oxidized NADPH---hemoprotein reductase] + 2 H2O (R13495, EC 1.14.14.194)

The compound described above: (S)-4-(1-Methylpyrrolidin-2-yl)-3-oxobutanoate
KEGG compound C23035
